EC 2.1.1.100: protein-S-isoprenylcysteine O-methyltransferase

Other names: isoprenylcysteine carboxylmethyltransferase; prenylated protein carboxyl methyltransferase; prenylcysteine carboxyl methyltransferase
Class: Transferases (EC 2.-.-.-) > Transferring one-carbon groups (EC 2.1.-.-) > Methyltransferases (EC 2.1.1.-)
Reaction catalysed:
- [protein]-C-terminal S-[(2E,6E)-farnesyl]-L-cysteine + S-adenosyl-L-methionine = [protein]-C-terminal S-[(2E,6E)-farnesyl]-L-cysteine methyl ester + S-adenosyl-L-homocysteine
Rhea reactions: [protein]-C-terminal S-[(2E,6E)-farnesyl]-L-cysteine + S-adenosyl-L-methionine = [protein]-C-terminal S-[(2E,6E)-farnesyl]-L-cysteine methyl ester + S-adenosyl-L-homocysteine (RHEA:21672)
Comments:
- C-terminal S-geranylgeranylcysteine and S-geranylcysteine residues are also methylated, more slowly.
- Formerly EC 2.1.1.24.
Cofactors recorded on its proteins: Zn(2+) (4)

Swiss-Prot proteins (13 in 12 organisms):
- Arabidopsis thaliana (Mouse-ear cress): ICMTA (Q9FMW9), ICMTB (Q93W54)
- Dictyostelium discoideum (Social amoeba): icmt-1 (Q558K8)
- Homo sapiens (Human): ICMT (O60725)
- Methanosarcina acetivorans (strain ATCC 35395 / DSM 2834 / JCM 12185 / C2A): MA_2698 (Q8TMG0)
- Mus musculus (Mouse): Icmt (Q9EQK7)
- Oryza sativa subsp. indica (Rice): ICMT (A2XX73)
- Oryza sativa subsp. japonica (Rice): ICMT (Q7XSR9)
- Rattus norvegicus (Rat): Icmt (Q9WVM4)
- Saccharomyces cerevisiae (strain ATCC 204508 / S288c) (Baker's yeast): STE14 (P32584)
- Schizosaccharomyces pombe (strain 972 / ATCC 24843) (Fission yeast): mam4 (P87014)
- Tribolium castaneum (Red flour beetle): ICMT (D6WJ77)
- Xenopus laevis (African clawed frog): icmt (O12947)
